Organism: Homo sapiens
Assembly: Heterotetramer.

Components:
- heme (CHEBI:30413), 4 copies
- HBB (Hemoglobin subunit beta, UniProt P68871), 2 copies
- HBA1 (Hemoglobin subunit alpha, UniProt P69905), 2 copies

Disease: Heinz body anemia [MONDO:0007705]: a form of nonspherocytic hemolytic anemia of Dacie type I.; Hereditary persistence of fetal hemoglobin - beta-thalassemia (HPFH) [MONDO:0018749]: Characterized by high hemoglobin (Hb) F levels and an increased number of fetal-Hb-containing-cells.; Beta-thalassemia [MONDO:0019402]: Beta-thalassemia (BT) is characterized by deficiency (Beta+) or absence (Beta0) of synthesis of the beta globin chains of hemoglobin (Hb). Three main types of BT have been described (minor, intermedia [MONDO:0016487] and major [MONDO:0016486]). 1) Thalassemia minor (BT-minor, BT trait) is the heterozygous form and is usually asymptomatic. 2) Thalassemia major (Cooley anemia; BT-major) is the homozygous form and associates splenomegaly and microcytic and hypochromic anemia resulting from dyserythropoiesis and hemolysis. Onset generally occurs from 6-24 months of age. Patients require regular transfusions. 3) Thalassemia intermedia (BTI) in which the anemia is less severe and diagnosed later in life compared to BT-major. Patients with BTI may or may not require occasional transfusions. Rare autosomal dominant forms have also been described (dominant beta-thalassemia [Orphanet:231226]) resulting in moderate to severe anemia. Transmission is autosomal recessive and around 200 mutations (B0 or B+) have been identified.; Sickle cell anemia [MONDO:0011382]: a chronic hemolytic diseases that may induce three types of acute accidents: severe anemia, severe bacterial infections, and ischemic vasoocclusive accidents (VOA) caused by sickle-shaped red blood cells obstructing small blood vessels and capillaries. The presence of fetal hemoglobin means that the disease doesn't manifest until after 3 months. In addition to anemia and bacterial infections, VOAs cause hyperalgic focal ischemia (and sometimes infarction) when they occur in the muscles or skeleton. Over the course of time, VOAs may compromise the integrity of tissues or organs. Transmission is autosomal recessive. Sickle cell anemia is determined by combinations of two abnormal alleles of the beta globin gene among which at least one carries the beta 6 glu-val mutation (Hb S). Sickle cell anemia reduces the susceptibility to malaria infection.; Alpha-thalassemia [MONDO:0011399]: Alpha-thalassemia is an inherited hemoglobinopathy characterized by impaired synthesis of alpha-globin chains leading to a variable clinical picture depending on the number of affected alleles. The disease can be classified into clinical subtypes of increasing severity: silent alpha thalassemia, alpha thalassemia trait (or alpha thalassemia minor), hemoglobin H disease (HbH, [MONDO:0013512]), and Hb Bart's hydrops fetalis [MONDO:0015579]. A rare form called alpha-thalassemia-intellectual deficit syndrome linked to chromosome 16 (16p13.3) has also been identified. Alpha thalassemia trait causes microcytosis and hypochromia with absent or mild anemia (often detected on routine blood tests), generally with no other symptoms. HbH patients develop moderate hemolytic anemia with variable amounts of HbH along with occasionally severe splenomegaly, sometimes complicated by hypersplenism. Hb Bart's hydrops fetalis involves a severe deficiency in alpha-globin with serious developmental implications. Alpha-thalassemia-intellectual deficit syndrome is characterized by very mild to severe anemia associated with developmental abnormalities.
Reactome: R-HSA-2168856, R-HSA-2168866, R-HSA-1237312, R-HSA-1237320
PDB structures: 2dn1, 2dn2, 2dn3
ChEMBL targets: CHEMBL2095168
Evidence: physical interaction evidence used in manual assertion (ECO:0000353); intact:EBI-1029796
References: PMID 16765986, PMID 7518430, PMID 8292032

Complex: Hemoglobin HbA complex
Complex Portal accession: CPX-2158
Also called: 2xHBA2:2xHBB; HBA-HBB complex; HBA1-HBB complex; HBA2-HBB complex; HBA1-HBB heterotetramer; HBA2-HBB heterotetramer; adult hemoglobin HbA complex; HBA-HBB heterotetramer; Haemoglobin HbA complex

Adult hemoglobin A (HbA) is expressed in erythrocytes in the bone marrow. Binds oxygen in the lungs and transports it to the various peripheral tissues. Transports CO2 from cells back to the lungs. It appears in late pregnancy and becomes the dominant hemoglobin type in adults, replacing fetal hemoglobin (CPX-2932 & CPX-2933).

Properties: Two alpha chains and two beta chains. Each chain has a heme b group attached to it containing either an Fe2+ or Fe3+ ion. Oxygen only binds to Fe2+ ions, not Fe3+ ions. While CO2 and protons bind directly to the protein chains and therefore do not directly compete with oxygen binding to the heme b groups both molecules have major allosteric effects on oxygen binding. MW = 64 kD

Gene Ontology: oxygen transporter activity (GO:0005344); carbon dioxide transport (GO:0015670); oxygen transport (GO:0015671); nitric oxide transport (GO:0030185); hemoglobin complex (GO:0005833); nitric oxide binding (GO:0070026); oxygen binding (GO:0019825); carbon dioxide binding (GO:1902670)